2-deoxy-D-ribose 1-phosphate degradation in Salmonella schwarzengrund (strain CVM19633)

Class: Carbohydrate degradation

Sub-pathway: D-glyceraldehyde 3-phosphate and acetaldehyde from 2-deoxy-alpha-D-ribose 1-phosphate
Step 1 of 2: Phosphopentomutase, gene deoB (SeSA_A4823), UniProt B4TU43, EC 5.4.2.7
  2-deoxy-alpha-D-ribose 1-phosphate = 2-deoxy-D-ribose 5-phosphate [RHEA:27658]
  alpha-D-ribose 1-phosphate = D-ribose 5-phosphate [RHEA:18793]
  Cofactors: Mn(2+)
  Location: Cytoplasm
  Function: Isomerase that catalyzes the conversion of deoxy-ribose 1-phosphate (dRib-1-P) and ribose 1-phosphate (Rib-1-P) to deoxy-ribose 5-phosphate (dRib-5-P) and ribose 5-phosphate (Rib-5-P), respectively.
  Evidence for the pathway: by sequence model
